Reactions and enzymes of one metabolic pathway
- N4-bis(aminopropyl)spermidine synthase (EC 2.5.1.128); no enzyme assigned: S-adenosyl 3-(methylsulfanyl)propylamine + spermidine = S-methyl-5'-thioadenosine + N4-aminopropylspermidine
   note: natural substrates
   ids: MetaCyc RXN-15864; BRENDA BR51124
- no enzyme assigned; N4-bis(aminopropyl)spermidine synthase (EC 2.5.1.128): S-adenosyl 3-(methylsulfanyl)propylamine + N4-aminopropylspermidine = S-methyl-5'-thioadenosine + N4-bis(aminopropyl)spermidine
   note: natural substrates
   ids: MetaCyc RXN-15865; BRENDA BR51125
Gene names in square brackets are Swiss-Prot proteins with that EC number.

Pathway: branched-chain polyamines biosynthesis (MetaCyc pathway; reactions matched in BKMS-react)